A KEGG ortholog group

[Reactions catalysed]
- Phthalate + Oxygen + NADH + H+ <=> Phthalate 3,4-cis-dihydrodiol + NAD+ (R09227)

[Pathways]
- Polycyclic aromatic hydrocarbon degradation (map00624)
- Metabolic pathways (map01100)
- Microbial metabolism in diverse environments (map01120)
- Degradation of aromatic compounds (map01220)

[Modules]
- Phthalate degradation, phthalate => protocatechuate (M00636)

[Functional classification]
- Enzymes > 1. Oxidoreductases > 1.18  Acting on iron-sulfur proteins as donors > 1.18.1  With NAD+ or NADP+ as acceptor > 1.18.1.3  ferredoxin---NAD+ reductase
- Dioxygenases [br01602.html] > Dioxygenases in aromatic ring cleavage

Name of this ortholog: phthalate 3,4-dioxygenase ferredoxin reductase component
KEGG ortholog K18254
Symbol: phtAd
EC: 1.18.1.3

[Cross-references]
- COG: COG0446
- GO: 0008860

[References]
- Stingley RL et al. Molecular characterization of a phenanthrene degradation pathway in Mycobacterium vanbaalenii PYR-1. Biochem Biophys Res Commun 322:133-46 (2004) doi:10.1016/j.bbrc.2004.07.089
